PRKCB: innate immunity interactions
Curated in InnateDB. Organism: Homo sapiens.

BTK physically interacts with PRKCB (physical interaction). gst pull down, T cell, T-lymphocyte cell line, PMID 12679936; pull down, PMID 12679936
Complex of 6 interactors (physical association). anti bait coimmunoprecipitation, eosinophil, PMID 21525390
PRKCB interacts with LCP1 (physical association). anti bait coimmunoprecipitation, eosinophil, PMID 21525390
Phosphorylation of Tiam1 by PRKCB (phosphorylation reaction; PRKCB as enzyme, Tiam1 as enzyme target). protein kinase assay, PMID 10212259
Phosphorylation of PRKCB by PRKCB (phosphorylation reaction; PRKCB as enzyme, PRKCB as enzyme target). in-gel kinase assay, neutrophil, blood, PMID 11078718
TNFRSF1A physically interacts with PRKCB (physical interaction). coimmunoprecipitation, neutrophil, blood, PMID 11078718